Pathway figure: Regulation of DNA-PKcs-interacting TIP60 on the cell cycle-dependent choice of DNA DSBs repair pathway
Paper: DNA-PKcs: A Multi-Faceted Player in DNA Damage Response. Xiaoqiao Yue, et al. Front Genet. 2020;11:607428. PMC7786053, F3

Caption: The regulation of DNA-PKcs-interacting TIP60 on the cell cycle-dependent choice of DNA DSBs repair pathway. Upon DNA DSBs signaling, TIP60 interacts with and acetylates DNA-PKcs to activate DNA-PKcs through autophosphorylation at S2056 for executing NHEJ in G1 phase. Whereas, in S phase cells, SUMO2 modification (SU) of TIP60 at K430 is mediated by PISA4 E3 ligase, which hinders the interaction between TIP60 and DNA-PKcs, consequently inactivating DNA-PKcs to give way to HR proteins and facilitates HR repair.
